C1a-C1b:*-C1c:C8y-C8y
KEGG reaction class RC01434 (atom-type changes at the reaction centre, the different atoms and the matched atoms)

[Substrate-product pairs]
L-Tyrosine / 4-Cresol
2-Methylnaphthalene / 2-Naphtylmethylsuccinic acid
Toluene / Benzylsuccinate

[Reactions]
L-Tyrosine + S-Adenosyl-L-methionine + Reduced acceptor <=> Iminoglycine + 4-Cresol + 5'-Deoxyadenosine + L-Methionine + Acceptor (R10246)
2-Methylnaphthalene + Fumarate <=> 2-Naphtylmethylsuccinic acid (R06903)
Toluene + Fumarate <=> Benzylsuccinate (R05598)

[Pathways]
Toluene degradation (rn00623)
Naphthalene degradation (rn00626)
Metabolic pathways (rn01100)
Microbial metabolism in diverse environments (rn01120)
Degradation of aromatic compounds (rn01220)

[Orthologs]
naphthyl-2-methylsuccinate synthase alpha subunit [EC:4.1.99.-] (K01670)
2-iminoacetate synthase [EC:4.1.99.19] (K03150)
benzylsuccinate synthase alpha subunit [EC:4.1.99.11] (K07540)
naphthyl-2-methylsuccinate synthase beta subunit [EC:4.1.99.-] (K15567)
naphthyl-2-methylsuccinate synthase gamma subunit [EC:4.1.99.-] (K15568)
benzylsuccinate synthase beta subunit [EC:4.1.99.11] (K29040)
benzylsuccinate synthase gamma subunit [EC:4.1.99.11] (K29041)
